Pathway figure: Proposed functions of hBVR in the MAPK-signaling pathway
Paper: Human biliverdin reductase is an ERK activator; hBVR is an ERK nuclear transporter and is required for MAPK signaling. Nicole Lerner-Marmarosh, et al. Proc Natl Acad Sci U S A. 2008 May 13;105(19):6870-6875. PMC2383961, Fig. 7

Caption: Proposed functions of hBVR in the MAPK-signaling pathway. The C- and D-boxes of hBVR, MEK, and Elk1 are indicated by the rounded and triangular protuberances, respectively.
